Pathway figure: Working model of chronic morphine-induced adaptations in ventral tegmental area (VTA) dopamine neurons
Paper: Cellular basis of memory for addiction. Eric J. Nestler. Dialogues Clin Neurosci. 2013 Dec;15(4):431-443. PMC3898681, Figure 4
Possible Homo sapiens genes, matched automatically to the figure's text: NTRK2, MTOR, RPS6KB1, RPS6KB2, AKT1, AKT3, MAPKAP1, MLST8, RICTOR, BDNF, RPTOR, AKT2, IRS2

Caption: Working model of chronic morphine-induced adaptations in ventral tegmental area (VTA) dopamine neurons. Chronic morphine decreases VTA dopamine (DA) soma size yet increases neuronal excitability, while dopamine transmission to the nucleus accumbens is decreased. The net effect of morphine is a less responsive reward pathway, ie, reward tolerance. Downregulation of IRS2-AKT signaling in VTA mediates the effects of chronic morphine on soma size and electrical excitability; the effect on excitability is mediated via decreased γ-aminobutyric acid (GABA)A currents and suppression of K' channel expression. Morphine-induced downregulation of mTORC2 activity in VTA is crucial for these morphine-induced morphological and physiological adaptations as well as for reward tolerance. In contrast to mT0RC2, chronic morphine increases mTORCI activity, which does not influence these morphine-induced adaptations. BDNF, brain-derived neurotrophic factor; IRS, insulin receptor substance; mTORC, mTOR complex; AKT, protein kinase B Reproduced from ref 77: Mazei-Robison MS, Koo JW, Friedman AK, et al. Role for mTOR signaling and neuronal activity in morphine-induced adaptations in ventral tegmental area dopamine neurons. Neuron.2011 ;72:977-990. Copyright © Cell Press 2011.
